MNXR105387: Spontaneous reaction

Reaction: thiosulfate (MNXM1094289) + H2O (WATER) = hydrogen sulfide (MNXM1366460) + 2 H(+) (MNXM1) + sulfate (MNXM58)
Mass and charge balanced.
Compounds:
- thiosulfate (MNXM1094289; chebi:33542), HO3S2, charge -1, SMILES [H]SS(=O)(=O)[O-]
- H2O (WATER; mnx:WATER), H2O, charge 0, SMILES [H]O[H]
- hydrogen sulfide (MNXM1366460; chebi:29919), HS, charge -1, SMILES [H][S-]
- H(+) (MNXM1; mnx:PROTON), H, charge 1, SMILES [H+]
- sulfate (MNXM58; chebi:16189), O4S, charge -2, SMILES O=S(=O)([O-])[O-]

The same reaction in each source database:
- BiGG r0795 (Spontaneous reaction): 2 H+ + Sulfate + Hydrosulfide = H2O H2O + Hydroxidodioxidosulfidosulfate(1-)
- VMH r0795: Water + hydroxidodioxidosulfidosulfate(1-) => 2 h + sulfate + hydrosulfide
